Drug: Pneumococcal 13-valent conjugate vaccine
KEGG drug D10455
Also called: Prevnar 13 (TN); Prevenar 13 (TN)

## Efficacy
- Active immunization (pneumococcal)

## Diseases
- Prevention of invasive disease caused by Streptococcus pneumoniae serotypes 1, 3, 4, 5, 6A, 6B, 7F, 9V, 14, 18C, 19A, 19F and 23F

## Interactions
- Drug interaction

## Products
- (DG00672): D10455<JP>

## Classification
- Anatomical Therapeutic Chemical (ATC) classification > J ANTIINFECTIVES FOR SYSTEMIC USE > J07 VACCINES > J07A BACTERIAL VACCINES > J07AL Pneumococcal vaccines > J07AL02 Pneumococcus, purified polysaccharides antigen conjugated
- USP drug classification > Immunological Agents > Vaccines > Pneumococcal > Pneumococcal Conjugate Vaccine, 13 Valent
- Therapeutic category of drugs in Japan > 6  Agents against pathologic organisms and parasites > 63  Biological preparations > 631  Vaccines > 6311  Bacterial vaccines
- New drug approvals in Europe [br08329.html] > European public assessment reports (EPAR) authorised medicine
- New drug approvals in Japan [br08318.html] > Drugs with new active ingredients

## Comment
- Streptococcus pneumoniae serotypes 1, 3, 4, 5, 6A, 6B, 7F, 9V, 14, 18C, 19A, 19F, and 23F
- Therapeutic category: 6311
- ATC code: J07AL02
- Product: D10455<US>

## Cross-references
- PubChem: 172232548
